Regulon: ArsR regulon
Organism: Microcystis aeruginosa NIES-843
Source: RegPrecise 3
Regulator type: Transcription factor
Regulation mode: repressor
Size: 4 genes in 2 operons
Method: comparative genomics reconstruction; positions are relative to the first gene's start codon
Biological process: Arsenic resistance
Effector: Arsenite
Regulator family: ArsR
Regulator locus tag: MAE_02570
Regulog: ArsR - Cyanobacteria

Regulated operons:
- arsR. Site: ATAAAGTTTTGTTGCA at -67 (score 4.9). Genes: arsR (MAE_02570): Arsenic stress response regulator, ArsR family.
- arsB-arsH-arsC. Sites: ATCAAGATTTTTAGAA at -122 (score 5); ATCAACTTTTTTTGAA at -69 (score 5.5). Genes: arsB (MAE_02560): Arsenite transporter; arsH (MAE_02550): Arsenic resistance protein ArsH; arsC (MAE_02540): Arsenate reductase (EC 1.20.4.1).
